Rnase4 (MGI:MGI:1926217)
GO-CAM causal activity model. Organism: Mus musculus.

Annotated activities:
- Rnase4 acts causally upstream of or within cellular response to starvation [expression pattern: PMID 23260145]